Reaction: hydron (CHEBI:15378) + water (CHEBI:15377) + guanylyl-(3'->5')-cytidine(1-) (CHEBI:134204) => cytidine (CHEBI:17562) + guanosine 3'-monophosphate (CHEBI:28072)

Mechanism proposal 1 (rating 3 of 3): The reaction occurs in a two-step process with cleavage of the RNA chain by transesterification of a 5'-phosphoester bond to form a guanosine 2',3'-cyclic phosphate terminus in the first step, followed by hydrolysis of the cyclic phosphate to form a guanosine 3'-phosphate in a second, independent step.
Step 1. 
References: (PMID:10029539); (PMID:20088566)

Catalytic residues:
- Phe126 (Phe100 in PDB 1b2m chain A, CATH 3.10.450.30): electrostatic stabiliser
- Arg103 (Arg77 in PDB 1b2m chain A, CATH 3.10.450.30): electrostatic stabiliser
- His118 (His92 in PDB 1b2m chain A, CATH 3.10.450.30): proton shuttle (general acid/base)
- Tyr64 (Tyr38 in PDB 1b2m chain A, CATH 3.10.450.30): electrostatic stabiliser
- His66 (His40 in PDB 1b2m chain A, CATH 3.10.450.30): proton shuttle (general acid/base)
- Glu84 (Glu58 in PDB 1b2m chain A, CATH 3.10.450.30): proton shuttle (general acid/base)

The enzyme is ribonuclease T1 (EC 3.1.27.3), M-CSA entry 414. Reference protein: rntA (P00651) of Aspergillus oryzae (strain ATCC 42149 / RIB 40) (Yellow koji mold).
Ribonuclease T1 is an extracellular enzyme from Aspergillus oryzae that catalyses the hydrolysis of RNA at guanylyl residues yielding new guanosine 3'-phosphate and 5'-OH ends. It enhances the rate of GpC cleavage by about 10^11-fold. This stable, low molecular weight, monomeric endonuclease is the leading representative of a family of related fungal/bacterial proteins that share sequence and three-dimensional structural similarities.
